Protein: fin1
Species: Schizosaccharomyces pombe
Database: Gene Ontology annotations (PomBase)
Regulator gene: SPAC19E9.02, NIMA-like serine/threonine protein kinase Fin1

Targets (1):
- cut12 (SPBC649.05), protein Cut12: target of protein serine/threonine kinase activity, direct assay, during or as part of mitotic G2 phase, positive regulation of G2/M transition of mitotic cell cycle, PMID 23333317
